MNXR203965: reaction in the MetaNetX namespace

Reaction: (R)-3-Hydroxydecanoyl-[acyl-carrier protein] (MNXM1563589) + NADP(+) (MNXM5) = 3-Oxodecanoyl-[acyl-carrier protein] (MNXM1563605) + NADPH (MNXM738702)
Not balanced or not checked.
Compounds:
- (R)-3-Hydroxydecanoyl-[acyl-carrier protein] (MNXM1563589; vmhM:3hdecACP), C21H39N2O9PS*, charge -1, SMILES [*]OP(=O)([O-])OCC(C)(C)C(O)C(=O)NCCC(=O)NCCSC(=O)CC(O)CCCCCCC
- NADP(+) (MNXM5; chebi:58349), C21H25N7O17P3, charge -3, SMILES NC(=O)C1=CC=C[N+]([C@@H]2O[C@H](COP(=O)([O-])OP(=O)([O-])OC[C@H]3O[C@@H](N4C=NC5=C4N=CN=C5N)[C@H](OP(=O)([O-])[O-])[C@@H]3O)[C@@H](O)[C@H]2O)=C1
- 3-Oxodecanoyl-[acyl-carrier protein] (MNXM1563605; vmhM:3odecACP), C21H37N2O9PS*, charge -1, SMILES [*]OP(=O)([O-])OCC(C)(C)C(O)C(=O)NCCC(=O)NCCSC(=O)CC(=O)CCCCCCC
- NADPH (MNXM738702; chebi:57783), C21H26N7O17P3, charge -4, SMILES NC(=O)C1=CN([C@@H]2O[C@H](COP(=O)([O-])OP(=O)([O-])OC[C@H]3O[C@@H](N4C=NC5=C4N=CN=C5N)[C@H](OP(=O)([O-])[O-])[C@@H]3O)[C@@H](O)[C@H]2O)C=CC1

The same reaction in each source database:
- VMH 3OAR100: Nicotinamide adenine dinucleotide phosphate - reduced + h + 3-Oxodecanoyl-[acyl-carrier protein] => Nicotinamide adenine dinucleotide phosphate + (R)-3-Hydroxydecanoyl-[acyl-carrier protein]
